Compound: Thermobiszeaxanthin
KEGG compound C15984
Also called: Zeaxanthin diglucoside diester

Properties:
- Formula: C66H100O14(CH2)n1(CH2)n2

Reactions:
- Thermozeaxanthin <=> Thermobiszeaxanthin (R07581)

Pathways:
- Carotenoid biosynthesis (map00906)

Classification:
- Lipids > PR  Prenol lipids > PR01 Isoprenoids > PR0107 C40 isoprenoids (tetraterpenes)

Comment:
- Generic compound in reaction hierarchy
- Thermobiszeaxanthin-13-13 (n1=6,n2=6)
- Thermobiszeaxanthin-13-15 (n1=6,n2=8)
- Thermobiszeaxanthin-15-15 (n1=8,n2=8)

Cross-references:
- PubChem: 47205297
